Pathway figure: Three pathways of S = adenosyl-L-methionine (SAMe) metabolism and the 1- carbon cycle
Paper: S-Adenosyl Methionine and Transmethylation Pathways in Neuropsychiatric Diseases Throughout Life. Jin Gao, et al. Neurotherapeutics. 2018 Jan;15(1):156-175. PMC5794704, F1

Caption: Three pathways of S = adenosyl-L-methionine (SAMe) metabolism and the 1- carbon cycle. The transmethylation pathway (light blue), trans-sulfuration pathway (brown), and transaminopropylation pathway (purple); 1- carbon cycle: the folate cycle (green) and methionine cycle (dark blue). THF = tetrahydrafolate; 5-MTHF = 5-methyltetrahydrafolate; 5, 10 - methylenetetrahydrofolate; Hcy = homocysteine; Cys = cysteine; GSH = glutathione; Gly - Glycine; Met = Methione; SAH = Sadenosylhomocysteine; dSAM = decarboxylated S - adenosyl - L - methionine
